RHEA:77307: N(omega),N('omega)-dimethyl-L-arginine + pyruvate = 5-(3,3'-dimethylguanidino)-2-oxopentanoate + L-alanine

Left side:
- N(omega),N('omega)-dimethyl-L-arginine [Nω,N'ω-dimethyl-L-argininium(1+)]: CHEBI:197308; formula C8H19N4O2, charge 1; SMILES CN/C(NCCC[C@H]([NH3+])C(=O)[O-])=[NH+]\C
- pyruvate: CHEBI:15361; formula C3H3O3, charge -1; SMILES CC(=O)C(=O)[O-]
Right side:
- 5-(3,3'-dimethylguanidino)-2-oxopentanoate: CHEBI:197310; formula C8H15N3O3, charge 0; SMILES CN/C(NCCCC(=O)C(=O)[O-])=[NH+]/C
- L-alanine [L-alanine zwitterion]: CHEBI:57972; formula C3H7NO2, charge 0; SMILES C[C@H]([NH3+])C(=O)[O-]
Reaction SMILES (left to right): CN/C(NCCC[C@H]([NH3+])C(=O)[O-])=[NH+]\C.CC(=O)C(=O)[O-]>>CN/C(NCCCC(=O)C(=O)[O-])=[NH+]/C.C[C@H]([NH3+])C(=O)[O-]
Status: approved, chemically balanced.
Gene Ontology function: GO:0047635 L-alanine:oxo-acid transaminase activity
Specific form of: a 2-oxocarboxylate + L-alanine = an L-alpha-amino acid + pyruvate (RHEA:19953)

Enzymes curated in Swiss-Prot (5 proteins, 5 organisms):
- Rattus norvegicus (Rat): Agxt2, Alanine--glyoxylate aminotransferase 2, mitochondrial (Q64565; experimental; PMID:2123486)
- Bos taurus (Bovine): AGXT2, Alanine--glyoxylate aminotransferase 2, mitochondrial (Q17QF0; by similarity)
- Homo sapiens (Human): AGXT2, Alanine--glyoxylate aminotransferase 2, mitochondrial (Q9BYV1; by similarity)
- Mus musculus (Mouse): Agxt2, Alanine--glyoxylate aminotransferase 2, mitochondrial (Q3UEG6; by similarity)
- Pongo abelii (Sumatran orangutan) (Pongo pygmaeus abelii): AGXT2, Alanine--glyoxylate aminotransferase 2, mitochondrial (Q5RFA3; by similarity)

Literature: PMID:2123486
